One subsystem of OptFlux repository model iRR1083, a genome-scale metabolic model of Salmonella enterica subsp. enterica serovar Typhimurium str. LT2: 3 reactions and 7 genes.

- 2 Glyoxylate + H → 2 Hydroxy 3 oxopropanoate + CO2 in the cytosol. glyoxalate carboligase (EC 4.1.1.47), encoded by gcl [STM0517].
- R Glycerate + Nicotinamide adenine dinucleotide ⇌ 2 Hydroxy 3 oxopropanoate + H + Nicotinamide adenine dinucleotide reduced in the cytosol. 2 hydroxy 3 oxopropionate reductase NAD (EC 1.1.1.60), encoded by glxR [STM0519] or garR [STM3248].
- ATP + R Glycerate → 3 Phospho D glycerate + ADP + H in the cytosol. glycerate kinase (EC 2.7.1.31), encoded by STM2959 or STM2492 or garK [STM3247] or glxK [STM0525].

Genes: gcl, STM2959, STM2492, garK, glxK, glxR, garR

Subsystem: Glyoxylate Metabolism